Rpl24: innate immunity interactions
Curated in InnateDB. Organism: Mus musculus.

- Eed physically associates with Rpl24 (physical association). coimmunoprecipitation, stem cell, embryo, PMID 24457600